MNXR199647: reaction in the MetaNetX namespace

Reaction: an L-cysteinyl-[L-cysteinyl-carrier protein] (MNXM1089723) + 6 malonyl-CoA (MNXM1106093) + a D-alanyl-[D-alanyl carrier protein] (MNXM1562794) + an S-adenosyl-L-methionine-[ S-adenosyl-L-methionyl-carrier protein] (MNXM1562795) + 6 H(+) (MNXM1) + a holo acp domain within a [polyketide synthase] (MNXM3339) + 4 NADPH (MNXM738702) = S-adenosyl-L-homocysteine (MNXM1102167) + 6 CO2 (MNXM13) + 3 [acyl-carrier protein]-group (MNXM151662) + leinamycin biosynthesis intermediate 1 (MNXM1562950) + 4 NADP(+) (MNXM5) + 6 CoA (MNXM727276) + 4 H2O (WATER)
Mass and charge balanced.
Compounds:
- an L-cysteinyl-[L-cysteinyl-carrier protein] (MNXM1089723; metacycM:Cysteinyl-cysteinyl-carrier-proteins), C17H31N4O9PS2*2, charge 0, SMILES [*]N[C@@H](COP(=O)([O-])OCC(C)(C)[C@@H](O)C(=O)NCCC(=O)NCCSC(=O)[C@@H]([NH3+])CS)C([*])=O
- malonyl-CoA (MNXM1106093; chebi:57384), C24H33N7O19P3S, charge -5, SMILES CC(C)(COP(=O)([O-])OP(=O)([O-])OC[C@H]1O[C@@H](N2C=NC3=C2N=CN=C3N)[C@H](O)[C@@H]1OP(=O)([O-])[O-])[C@@H](O)C(=O)NCCC(=O)NCCSC(=O)CC(=O)[O-]
- a D-alanyl-[D-alanyl carrier protein] (MNXM1562794; metacycM:Charged-D-Ala-Carrier-Proteins), C17H31N4O9PS*2, charge 0, SMILES [*]N[C@@H](COP(=O)([O-])OCC(C)(C)[C@@H](O)C(=O)NCCC(=O)NCCSC(=O)[C@@H](C)[NH3+])C([*])=O
- an S-adenosyl-L-methionine-[ S-adenosyl-L-methionyl-carrier protein] (MNXM1562795; metacycM:Charged-SAM-Carrier-Proteins), C29H47N9O12PS2*2, charge 1, SMILES [*]N[C@@H](COP(=O)([O-])OCC(C)(C)[C@@H](O)C(=O)NCCC(=O)NCCSC(=O)[C@@H]([NH3+])CC[S@+](C)C[C@H]1O[C@@H](N2C=NC3=C(N)N=CN=C32)[C@H](O)[C@@H]1O)C([*])=O
- H(+) (MNXM1; mnx:PROTON), H, charge 1, SMILES [H+]
- a holo acp domain within a [polyketide synthase] (MNXM3339; metacycM:Polyketide-ACP-Proteins), C14H25N3O8PS*2, charge -1, SMILES [*]N[C@@H](COP(=O)([O-])OCC(C)(C)[C@@H](O)C(=O)NCCC(=O)NCCS)C([*])=O
- NADPH (MNXM738702; chebi:57783), C21H26N7O17P3, charge -4, SMILES NC(=O)C1=CN([C@@H]2O[C@H](COP(=O)([O-])OP(=O)([O-])OC[C@H]3O[C@@H](N4C=NC5=C4N=CN=C5N)[C@H](OP(=O)([O-])[O-])[C@@H]3O)[C@@H](O)[C@H]2O)C=CC1
- S-adenosyl-L-homocysteine (MNXM1102167; chebi:57856), C14H20N6O5S, charge 0, SMILES NC1=NC=NC2=C1N=CN2[C@@H]1O[C@H](CSCC[C@H]([NH3+])C(=O)[O-])[C@@H](O)[C@H]1O
- CO2 (MNXM13; chebi:16526), CO2, charge 0, SMILES O=C=O
- [acyl-carrier protein]-group (MNXM151662; metacycM:ACP-GROUP), C14H25N3O8PS*2, charge -1, SMILES [*]N[C@@H](COP(=O)([O-])OCC(C)(C)[C@@H](O)C(=O)NCCC(=O)NCCS)C([*])=O
- leinamycin biosynthesis intermediate 1 (MNXM1562950; metacycM:LNM-biosynthesis-intermediate-1), C33H47N5O11PS2*2, charge -1, SMILES [*]N[C@@H](COP(=O)([O-])OCC(C)(C)[C@@H](O)C(=O)NCCC(=O)NCCSC(=O)CC(=O)CC/C(C)=C/CC(=O)/C=C/C=C\C1=CSC([C@H](C)N)=N1)C([*])=O
- NADP(+) (MNXM5; chebi:58349), C21H25N7O17P3, charge -3, SMILES NC(=O)C1=CC=C[N+]([C@@H]2O[C@H](COP(=O)([O-])OP(=O)([O-])OC[C@H]3O[C@@H](N4C=NC5=C4N=CN=C5N)[C@H](OP(=O)([O-])[O-])[C@@H]3O)[C@@H](O)[C@H]2O)=C1
- CoA (MNXM727276; chebi:57287), C21H32N7O16P3S, charge -4, SMILES CC(C)(COP(=O)([O-])OP(=O)([O-])OC[C@H]1O[C@@H](N2C=NC3=C2N=CN=C3N)[C@H](O)[C@@H]1OP(=O)([O-])[O-])[C@@H](O)C(=O)NCCC(=O)NCCS
- H2O (WATER; mnx:WATER), H2O, charge 0, SMILES [H]O[H]
EC numbers: 2.3.1

The same reaction in each source database:
- MetaCyc RXN-22921: a holo acp domain within a [polyketide synthase] + a D-alanyl-[D-alanyl carrier protein] + an L-cysteinyl-[L-cysteinyl-carrier protein] + an S-adenosyl-L-methionine-[ S-adenosyl-L-methionyl-carrier protein] + 6 malonyl-CoA + 4 NADPH + 6 H+ => leinamycin biosynthesis intermediate 1 + 6 coenzyme A + 6 CO2 + S-adenosyl-L-homocysteine + 4 H2O + 4 NADP+ + 3 [peptidyl-carrier protein] group
